RPL17P39 (Homo sapiens): relations recorded in Comparative Toxicogenomics Database

RPL17P39 is affected by chloropicrin [PMID 26352163].